(3R)-hydroxy-(7Z)-octadecenoyl-CoA + NAD(+) = 3-oxo-(7Z)-octadecenoyl-CoA + NADH + H(+)
Rhea reaction RHEA:86203

Left side:
- (3R)-hydroxy-(7Z)-octadecenoyl-CoA [(3R,7Z)-hydroxyoctadec-7-enoyl-CoA(4−)]: CHEBI:235455; formula C39H64N7O18P3S, charge -4; SMILES CCCCCCCCCC/C=C\CCC[C@@H](O)CC(=O)SCCNC(=O)CCNC(=O)[C@H](O)C(C)(C)COP(=O)([O-])OP(=O)([O-])OC[C@H]1O[C@@H](n2cnc3c(N)ncnc32)[C@H](O)[C@@H]1OP(=O)([O-])[O-]
- NAD(+) [NAD(1−)]: CHEBI:57540; formula C21H26N7O14P2, charge -1; SMILES NC(=O)c1ccc[n+]([C@@H]2O[C@H](COP(=O)([O-])OP(=O)([O-])OC[C@H]3O[C@@H](n4cnc5c(N)ncnc54)[C@H](O)[C@@H]3O)[C@@H](O)[C@H]2O)c1
Right side:
- 3-oxo-(7Z)-octadecenoyl-CoA [3-oxo-(7Z)-octadec-7-enoyl-CoA(4−)]: CHEBI:232901; formula C39H62N7O18P3S, charge -4; SMILES CCCCCCCCCC/C=C\CCCC(=O)CC(=O)SCCNC(=O)CCNC(=O)[C@H](O)C(C)(C)COP(=O)([O-])OP(=O)([O-])OC[C@H]1O[C@@H](n2cnc3c(N)ncnc32)[C@H](O)[C@@H]1OP(=O)([O-])[O-]
- NADH [NADH(2−)]: CHEBI:57945; formula C21H27N7O14P2, charge -2; SMILES NC(=O)C1=CN([C@@H]2O[C@H](COP(=O)([O-])OP(=O)([O-])OC[C@H]3O[C@@H](n4cnc5c(N)ncnc54)[C@H](O)[C@@H]3O)[C@@H](O)[C@H]2O)C=CC1
- H(+) [hydron]: CHEBI:15378; formula H, charge 1; SMILES [H+]
Reaction SMILES (left to right): CCCCCCCCCC/C=C\CCC[C@@H](O)CC(=O)SCCNC(=O)CCNC(=O)[C@H](O)C(C)(C)COP(=O)([O-])OP(=O)([O-])OC[C@H]1O[C@@H](N2C=NC3=C2N=CN=C3N)[C@H](O)[C@@H]1OP(=O)([O-])[O-].NC(=O)C1=CC=C[N+]([C@@H]2O[C@H](COP(=O)([O-])OP(=O)([O-])OC[C@H]3O[C@@H](N4C=NC5=C4N=CN=C5N)[C@H](O)[C@@H]3O)[C@@H](O)[C@H]2O)=C1>>CCCCCCCCCC/C=C\CCCC(=O)CC(=O)SCCNC(=O)CCNC(=O)[C@H](O)C(C)(C)COP(=O)([O-])OP(=O)([O-])OC[C@H]1O[C@@H](N2C=NC3=C2N=CN=C3N)[C@H](O)[C@@H]1OP(=O)([O-])[O-].NC(=O)C1=CN([C@@H]2O[C@H](COP(=O)([O-])OP(=O)([O-])OC[C@H]3O[C@@H](N4C=NC5=C4N=CN=C5N)[C@H](O)[C@@H]3O)[C@@H](O)[C@H]2O)C=CC1.[H+]
Status: preliminary, chemically balanced.
Comment: Inferred from experimental evidence in parent RHEA:78935.
Specific form of: a long-chain (3R)-hydroxyacyl-CoA + NAD(+) = a long-chain 3-oxo-fatty acyl-CoA + NADH + H(+) (RHEA:78935)

Enzymes curated in Swiss-Prot (3 proteins, 3 organisms):
- Homo sapiens (Human): HSD17B4, Peroxisomal multifunctional enzyme type 2 (P51659; physiological direction left-to-right; curator inference; PMID:15060085)
- Mus musculus (Mouse): Hsd17b4, Peroxisomal multifunctional enzyme type 2 (P51660; physiological direction left-to-right; by similarity)
- Rattus norvegicus (Rat): Hsd17b4, Peroxisomal multifunctional enzyme type 2 (P97852; physiological direction left-to-right; by similarity)

Literature: PMID:35951481
